Reaction: NADP+ + 5alpha-Androstane-17beta-ol-3-one <-> H+ + NADPH + Testosterone (SABIO-RK)
MetaNetX Reaction: MNXR146461
Rhea Reaction: 50820
MetaCyc Reaction: RXN66-343

Mus musculus: With NAD(+) or NADP(+) as acceptor (EC 1.1.1), Akr1c21 (Q91WR5). Source: Mouse liver dihydrodiol dehydrogenases. Identity of the predominant and a minor form with 17 beta-hydroxysteroid dehydrogenase and aldehyde reductase (PMID 3276326).
  NADP+ + 5alpha-Androstane-17beta-ol-3-one => H+ + Testosterone + NADPH; tissue liver; pH 10, 25 °C; concentration(NADP+) 0.00025 M, Vmax 3.167e-05 mol s^-1 g^-1, Km(5alpha-Androstane-17beta-ol-3-one) 9e-06 M
Rattus norvegicus: cholestenone 5alpha-reductase (EC 1.3.1.22).
  H+ + NADPH + Testosterone => 5alpha-Androstane-17beta-ol-3-one + NADP+; rate law Michaelis-Menten; recombinant; pH 7, 37 °C; concentration(NADPH) 0.002 M, Km(Testosterone) 1.02e-06 ± 1.8e-07 M, Vmax 2.167e-08 ± 2.333e-08 mol s^-1 g^-1
  NADPH + H+ + Testosterone => 5alpha-Androstane-17beta-ol-3-one + NADP+; rate law Competitive inhibition; recombinant; pH 7, 37 °C; Ki(Finasteride) 5.8e-09 ± 6e-10 M, concentration(Testosterone) 1e-06 M, concentration(NADPH) 0.002 M
  Testosterone + H+ + NADPH => NADP+ + 5alpha-Androstane-17beta-ol-3-one; rate law Competitive inhibition; recombinant; pH 7, 37 °C; Ki(17beta-(N,N-Diethyl)carbamoyl-4-methyl-4-aza-5alpha-androstan-3-one) 6.1e-09 ± 2.6e-09 M, concentration(NADPH) 0.002 M, concentration(Testosterone) 1e-06 M
  H+ + Testosterone + NADPH => 5alpha-Androstane-17beta-ol-3-one + NADP+; rate law Michaelis-Menten; recombinant; pH 5, 37 °C; concentration(Testosterone) 1.8e-08 to 5.02e-07 M, Vmax 5e-09 ± 4.167e-09 mol s^-1 g^-1, Km(Testosterone) 7.5e-08 ± 3.3e-08 M, concentration(NADPH) 0.002 M
  NADPH + Testosterone + H+ => 5alpha-Androstane-17beta-ol-3-one + NADP+; rate law Competitive inhibition; recombinant; pH 5, 37 °C; Ki(Finasteride) 4.6e-10 ± 2.1e-10 M, concentration(Testosterone) 1.02e-07 M, concentration(NADPH) 0.002 M
  NADPH + H+ + Testosterone => NADP+ + 5alpha-Androstane-17beta-ol-3-one; rate law Competitive inhibition; recombinant; pH 5, 37 °C; concentration(Testosterone) 1e-06 M, Ki(17beta-(N,N-Diethyl)carbamoyl-4-methyl-4-aza-5alpha-androstan-3-one) 2.4e-10 ± 1.5e-10 M, concentration(NADPH) 0.002 M
  H+ + Testosterone + NADPH => NADP+ + 5alpha-Androstane-17beta-ol-3-one; rate law Competitive inhibition; recombinant; pH 5, 37 °C; Ki((21,21)-Pentamethylene-4-aza-5alpha-pregn-1-ene-3,20-dione) 4e-11 ± 3e-11 M, concentration(Testosterone) 1.02e-07 M, concentration(NADPH) 0.002 M
Rattus norvegicus: cholestenone 5alpha-reductase (EC 1.3.1.22), Srd5a1 (P24008). Source: Tissue distribution and kinetic characteristics of rat steroid 5 alpha-reductase isozymes. Evidence for distinct physiological functions (PMID 1527072).
  H+ + NADPH + Testosterone => 5alpha-Androstane-17beta-ol-3-one + NADP+; tissue prostate; inhibited by (21,21)-Pentamethylene-4-aza-5alpha-pregn-1-ene-3,20-dione; rate law Competitive inhibition; recombinant; pH 7, 37 °C; concentration(Testosterone) 1e-06 M, concentration(NADPH) 0.002 M, Ki((21,21)-Pentamethylene-4-aza-5alpha-pregn-1-ene-3,20-dione) 2.8e-09 ± 7e-10 M
Solanum lycopersicum: cholestenone 5alpha-reductase (EC 1.3.1.22), DET2 (Q5K2N1). Source: 5alpha-Reductase activity in Lycopersicon esculentum: cloning and functional characterization of LeDET2 and evidence of the presence of two isoenzymes (PMID 15993049).
  H+ + NADPH + Testosterone => 5alpha-Androstane-17beta-ol-3-one + NADP+; tissue leaf; rate law Michaelis-Menten; recombinant; pH 7.4, 37 °C; specific enz. activity 4.833e-12 ± 1.5e-12 mol s^-1 g^-1, concentration(Testosterone) 1e-08 to 0.0001 M, concentration(unknown compound) 0.02 to 0.1 mg/ml, Km(Testosterone) 4.46e-05 ± 8.7e-07 M, concentration(NADPH) 0.001 M, Vmax 3.5e-09 ± 1.667e-10 mol s^-1 g^-1